NAGK (Homo sapiens): relations recorded in HumanCyc
Pathway Commons derived these pairs by rule from the database's reactions. Any PMIDs belong to those reactions, and may not test the pair.

NAGK catalyses a step that follows the step catalysed by HEXA; HEXB; NAGLU; OGA [PMID 11788610].
NAGK catalyses a step that precedes the step catalysed by PGM3 [PMID 10824116, 11004509].